hsa-miR-545-5p
Homo sapiens, DIANA-TarBase

Experimentally supported targets (108):
- ABLIM1 (actin binding LIM protein 1)
- ADGRA3 (adhesion G protein-coupled receptor A3)
- ADRA2A (adrenoceptor alpha 2A)
- AGO3 (argonaute RISC catalytic component 3)
- AHNAK (AHNAK nucleoprotein)
- AKAP11 (A-kinase anchoring protein 11)
- AKAP9 (A-kinase anchoring protein 9)
- ALDH6A1 (aldehyde dehydrogenase 6 family member A1)
- ANKHD1-EIF4EBP3 (ANKHD1-EIF4EBP3 readthrough)
- ARF3 (ARF GTPase 3)
- ARFGEF3 (ARFGEF family member 3)
- ATM (ATM serine/threonine kinase)
- BLOC1S6 (biogenesis of lysosomal organelles complex 1 subunit 6)
- BNIP2 (BCL2 interacting protein 2)
- CALCRL (calcitonin receptor like receptor)
- CBLL1 (Cbl proto-oncogene like 1)
- CCND2 (cyclin D2)
- CCNG1 (cyclin G1)
- CDC42SE2 (CDC42 small effector 2)
- CDC73 (cell division cycle 73)
- CDK17 (cyclin dependent kinase 17)
- CEBPZOS (CEBPZ opposite strand)
- CFAP97 (cilia and flagella associated protein 97)
- CREBRF (CREB3 regulatory factor)
- CUL2 (cullin 2)
- CYP51A1 (cytochrome P450 family 51 subfamily A member 1)
- DNAH14 (dynein axonemal heavy chain 14)
- EIF2S1 (eukaryotic translation initiation factor 2 subunit alpha)
- ENC1 (ectodermal-neural cortex 1)
- EPB41L4B (erythrocyte membrane protein band 4.1 like 4B)
- ESD (esterase D)
- FARP2 (FERM, ARH/RhoGEF and pleckstrin domain protein 2)
- FBXL17 (F-box and leucine rich repeat protein 17)
- FHIP2A (FHF complex subunit HOOK interacting protein 2A)
- G3BP1 (G3BP stress granule assembly factor 1)
- GATAD1 (GATA zinc finger domain containing 1)
- GET4 (guided entry of tail-anchored proteins factor 4)
- GRPEL2 (GrpE like 2, mitochondrial)
- HEXIM1 (HEXIM P-TEFb complex subunit 1)
- HSPD1 (heat shock protein family D (Hsp60) member 1)
- IAH1 (isoamyl acetate hydrolyzing esterase 1 (putative))
- IFFO2 (intermediate filament family orphan 2)
- IFIT1 (interferon induced protein with tetratricopeptide repeats 1)
- IGIP (IgA inducing protein)
- ITGAV (integrin subunit alpha V)
- ITPRIPL1 (ITPRIP like 1)
- ITSN2 (intersectin 2)
- KLHL28 (kelch like family member 28)
- KPTN (kaptin, actin binding protein)
- LEPR (leptin receptor)
- LMBR1 (limb development membrane protein 1)
- LMO7 (LIM domain 7)
- MCL1 (MCL1 apoptosis regulator, BCL2 family member)
- MED31 (mediator complex subunit 31)
- MEX3C (mex-3 RNA binding family member C)
- MKNK2 (MAPK interacting serine/threonine kinase 2)
- MRPL35 (mitochondrial ribosomal protein L35)
- MYLIP (myosin regulatory light chain interacting protein)
- NBEA (neurobeachin)
- NDEL1 (nudE neurodevelopment protein 1 like 1)
- NDUFA2 (NADH:ubiquinone oxidoreductase subunit A2)
- NUCB2 (nucleobindin 2)
- OGT (O-linked N-acetylglucosamine (GlcNAc) transferase)
- PCMTD1 (protein-L-isoaspartate (D-aspartate) O-methyltransferase domain containing 1)
- PDCD4 (programmed cell death 4)
- PDZD8 (PDZ domain containing 8)
- PHTF2 (putative homeodomain transcription factor 2)
- PIK3C2A (phosphatidylinositol-4-phosphate 3-kinase catalytic subunit type 2 alpha)
- PLCB1 (phospholipase C beta 1)
- PLEKHA3 (pleckstrin homology domain containing A3)
- PRKCB (protein kinase C beta)
- PTBP3 (polypyrimidine tract binding protein 3)
- RAN (RAN, member RAS oncogene family)
- RC3H2 (ring finger and CCCH-type domains 2)
- REEP3 (receptor accessory protein 3)
- RIF1 (replication timing regulatory factor 1)
- RNF125 (ring finger protein 125)
- RNF5 (ring finger protein 5)
- RO60 (Ro60, Y RNA binding protein)
- RWDD2A (RWD domain containing 2A)
- SCD (stearoyl-CoA desaturase)
- SETX (senataxin)
- SKP1 (S-phase kinase associated protein 1)
- SLAIN2 (SLAIN family member 2)
- SLC60A2 (solute carrier family 60 member 2)
- SPESP1 (sperm equatorial segment protein 1)
- SRSF9 (serine and arginine rich splicing factor 9)
- ST7 (suppression of tumorigenicity 7)
- TANK (TRAF family member associated NFKB activator)
- TGIF1 (TGFB induced factor homeobox 1)
- TLR6 (toll like receptor 6)
- TMF1 (TATA element modulatory factor 1)
- TP53INP1 (tumor protein p53 inducible nuclear protein 1)
- TSPAN13 (tetraspanin 13)
- USP37 (ubiquitin specific peptidase 37)
- WASHC4 (WASH complex subunit 4)
- WDFY1 (WD repeat and FYVE domain containing 1)
- WSB1 (WD repeat and SOCS box containing 1)
- YAP1 (Yes1 associated transcriptional regulator)
- ZCCHC2 (zinc finger CCHC-type containing 2)
- ZDHHC21 (zDHHC palmitoyltransferase 21)
- ZNF195 (zinc finger protein 195)
- ZNF207 (zinc finger protein 207)
- ZNF326 (zinc finger protein 326)
- ZNF35 (zinc finger protein 35)
- ZNF518A (zinc finger protein 518A)
- ZNF730 (zinc finger protein 730)
- ZNF84 (zinc finger protein 84)
